Ligand: CPUY192018
Type: synthetic organic

Targets:
1. kelch like ECH-associated protein 1 [KEAP1] (binding; pIC50 7.8; human; PMID 26258437)
2. kelch like ECH-associated protein 1 [KEAP1] (binding; pKd 7.4; human; PMID 27215610)
3. kelch like ECH-associated protein 1 [KEAP1] (binding; pEC50 7.5; human; PMID 24512214)
4. kelch like ECH-associated protein 1 [KEAP1] (binding; pKd 8.4; human; PMID 24512214)